Causal activity model. Organism: Saccharomyces cerevisiae S288C.

1. activity of CPX-1231 [direct assay: PMID 10747092]
   occurs in: nucleus [PMID 10747092]

Gene products: CPX-1231

Model: CPX-1231